alpha-solanine
Sus scrofa, Comparative Toxicogenomics Database, MeSH C514919

Alpha-solanine results in increased expression of mRNA:
- ATG7, BAX, CASP3, LAMP2, MAP1LC3B (PMID 29247839)

Effects on cell and tissue processes:
- alpha-solanine results in decreased blastocyst formation, in Embryo, Mammalian (PMID 29247839)
- alpha-solanine results in decreased embryonic cleavage, in Oocytes (PMID 29247839)
- alpha-solanine results in decreased embryonic morphogenesis, in Embryo, Mammalian (PMID 29247839)
- alpha-solanine results in increased positive regulation of apoptotic process, in Oocytes (PMID 29247839)
- alpha-solanine results in increased positive regulation of apoptotic process, in Embryo, Mammalian (PMID 29247839)
- alpha-solanine results in increased positive regulation of autophagy, in Oocytes (PMID 29247839)
- alpha-solanine results in decreased positive regulation of cell population proliferation, in Cumulus Cells (PMID 29247839)
- alpha-solanine results in increased positive regulation of histone H3-K27 trimethylation, in Oocytes (PMID 29247839)
- alpha-solanine results in increased positive regulation of histone H3-K36 trimethylation, in Oocytes (PMID 29247839)
- alpha-solanine results in decreased positive regulation of meiotic cell cycle process involved in oocyte maturation, in Oocytes (PMID 29247839)
- alpha-solanine results in decreased positive regulation of mitochondrial membrane potential, in Oocytes (PMID 29247839)
- alpha-solanine results in increased positive regulation of reactive oxygen species biosynthetic process, in Oocytes (PMID 29247839)
- alpha-solanine results in decreased regulation of spindle assembly, in Oocytes (PMID 29247839)
